CTP biosynthesis via salvage pathway in Halalkalibacterium halodurans (strain ATCC BAA-125 / DSM 18197 / FERM 7344 / JCM 9153 / C-125) (Bacillus halodurans)

Class: Pyrimidine metabolism

Sub-pathway: CTP from cytidine
Step 1 of 3: Uridine kinase, gene udk (BH1275), UniProt Q9KDD8, EC 2.7.1.48
  uridine + ATP = UMP + ADP + H(+) [RHEA:16825]
  cytidine + ATP = CMP + ADP + H(+) [RHEA:24674]
  Location: Cytoplasm
  Evidence for the pathway: by sequence model
